Caption: Proposed catabolic network in C. saccharolyticus. Glucose is transported over the membrane by an ABC transport system (1) [,] and oxidized to pyruvate in the EMP pathway [,], with the possibility that PPi can potentially replace ATP, i.e., PPi-PFK (2) instead of ATP-PFK (3), or ADP, i.e., PPDK (5) instead of PYK (6) []. NADH generated through the GAPDH-catalyzed reaction (4) and Fdred generated from the PFOR-catalyzed reaction (7) can donate electrons for the generation of molecular H2 catalyzed by cytosolic NADH-dependent Fe-only hydrogenase and membrane-bound Fd-dependent NiFe-hydrogenase, respectively []. Acetate is formed by the consecutive actions of phosphotransacetylase (PTA; 8) and acetate kinase (AK; 9), with the generation of ATP. Alternative routes for NADH reoxidation are the formation of lactate (LDH; 11), ethanol (ADH; 10) or succinate (12) []. The solid lines represent metabolic routes, whereas the dashed lines represent metabolite activation (+) or inhibition (-) of enzyme activities. PPi generated from anabolic reactions [] is a strong inhibitor of both PYK and LDH activities [,].
Paper: Physiological characteristics of the extreme thermophile Caldicellulosiruptor saccharolyticus: an efficient hydrogen cell factory. Karin Willquist, et al. Microb Cell Fact. 2010;9:89-89. PMC3003633, Figure 2
Pathway figure: Proposed catabolic network in C
